A KEGG ortholog group

[Pathways]
- Spliceosome (map03040)

[Functional classification]
- KEGG Orthology (KO) > Brite Hierarchies > Protein families: genetic information processing > Spliceosome
- Spliceosome > Complex B > Other components > Prp19-related factors
- Spliceosome > Complex C > Other components > Prp19-related factors

The ortholog described above: coiled-coil domain-containing protein 12
KEGG ortholog K12871
Symbol: CCDC12

[Genes in model organisms]
- Homo sapiens (human): CCDC12
- Mus musculus (house mouse): Ccdc12
- Drosophila melanogaster (fruit fly): CG15525
- Caenorhabditis elegans (nematode): ccdc-12
- Arabidopsis thaliana (thale cress): AT3G05070
- Rattus norvegicus (rat): Ccdc12
- Danio rerio (zebrafish): ccdc12
- Schizosaccharomyces pombe (fission yeast): cwf18
- Oryza sativa japonica (Japanese rice): 4342149

[References]
- Fan C et al. Isolation of siRNA target by biotinylated siRNA reveals that human CCDC12 promotes early erythroid differentiation. Leuk Res 36:779-83 (2012) doi:10.1016/j.leukres.2011.12.017
